A human gene variant entry

## Variations
mutation R201C; ClinVar: 15933; dbSNP: rs11547273
mutation R201H; ClinVar: 15934; dbSNP: rs121913495
mutation Q227R; ClinVar: 15935; dbSNP: rs121913494
mutation Q228H; ClinVar: 15936; dbSNP: rs137854533

## Networks
CRH-ACTH-cortisol signaling (nt06310)
GHRH-GH-IGF signaling (nt06324)
Cushing syndrome (nt06360)

## Diseases
Pigmented micronodular adrenocortical disease (H00260)
Pituitary adenomas (H01102)
Cushing syndrome (H01431)
Acromegaly (H01483)
Bilateral macronodular adrenal hyperplasia (H02049)

Name of this variant: GNAS activating mutation
KEGG variant 2778v1, Homo sapiens
Type: Gain of function
Gene: GNAS  protein GNAS isoform XLas

## References
Sato Y et al. Recurrent somatic mutations underlie corticotropin-independent Cushing's syndrome. Science 344:917-20 (2014) doi:10.1126/science.1252328
Landis CA et al. GTPase inhibiting mutations activate the alpha chain of Gs and stimulate adenylyl cyclase in human pituitary tumours. Nature 340:692-6 (1989) PMID:2549426
Fukuoka H and Takahashi Y. The role of genetic and epigenetic changes in pituitary tumorigenesis. Neurol Med Chir (Tokyo) 54 Suppl 3:943-57 (2014) doi:10.2176/nmc.suppl.2014-3
Melmed S. Pathogenesis of pituitary tumors. Nat Rev Endocrinol 7:257-66 (2011) doi:10.1038/nrendo.2011.40
Lacroix A et al. Cushing's syndrome. Lancet 386:913-27 (2015) doi:10.1016/S0140-6736(14)61375-1
Duan K et al. Clinicopathological correlates of adrenal Cushing's syndrome. J Clin Pathol 68:175-86 (2015) doi:10.1136/jclinpath-2014-202612
Melmed S. Acromegaly pathogenesis and treatment. J Clin Invest 119:3189-202 (2009) doi:10.1172/JCI39375
Vallar L et al. Altered Gs and adenylate cyclase activity in human GH-secreting pituitary adenomas. Nature 330:566-8 (1987) PMID:2825031
